Transport systems of one family in the Transporter Classification Database (Viral Fusion Pores).

Avian leukosis virus (RSV) envelope glycoprotein, gp95 or EnvA (606aas; 2 TMSs, N- aqnd C-terminal). Mediates pore formation preceded by a relatively stable hemifusion-like intermediate (Jha et al., 2011). A shorter version is of 138 aas and has two TMSs at the N- and C-termini. It's acc# is H7CEB0. The fusion peptide is 28 aas with a single TMS (Apellániz et al. 2014).
  Example: EnvA of Rous sarcoma virus (Avian leukosis virus) (P03397) [Viruses (Retroviridae)]
  Substrates: molecule
  Protein: env (P03397) - Envelope glycoprotein gp95 - Avian leukosis virus subgroup A (isolate RSA) (ALV-A RSA) - 2 TMS - Virion membrane / Peripheral membrane protein
  Structures: 1XNL, 4JPR, 5H9C

Cat envelope syncytin-Car1 protein, a fusogenic endogenous retrovirus-derived envelope protein of 473 aas and 2 TMSs, N- and C-terminal.
  Example: Syncytin-Car1 of Felis catus [Mammals]
  Substrates: molecule
  Protein: H2DEA2 - Envelope protein syncytin-Car1 - Felis catus (Cat) - 1 TMS

Ebola virus glycoprotein 2, GP2, of 676 aas and 2 TMSs, N- and C-terminal. The NMR structure of the internal fusion loop of 54 aas has been solved (2LCY) The fusion peptide is 17 aas long (Apellániz et al. 2014). The GP2 protein also encodes the GP2-δ peptide of 40 aas which is a viroporin (He et al. 2017). This nonstructural polypeptide, called the delta peptide, is produced in abundance during Ebola virus infection. Full length and conserved C-terminal delta peptide fragments permeabilize the plasma membranes of nucleated cells, increase ion permeability across confluent cell monolayers and permeabilize synthetic lipid bilayers. Permeabilization activity is dependent on the disulfide bond between the two conserved cysteines. The conserved C-terminal portion of the peptide is biochemically stable in human serum, and most serum-stable fragments have full activity (He et al. 2017). The biophysical basis for karyopherin-dependent ebola virus VP24 nuclear transport has been determined (Zhao et al. 2025).
  Example: GP2 of Zaire Ebola virus [Viruses (Filoviridae)]
  Substrates: molecule
  Protein: GP (Q05320) - Envelope glycoprotein - Zaire ebolavirus (strain Mayinga-76) (ZEBOV) (Zaire Ebola virus) - 4 TMS - Secreted
  Structures: 2EBO, 2RLJ, 3CSY, 5FHC, 5HJ3, 5JQ3, 5JQ7, 5JQB, 5KEL, 5KEM, 5KEN, 6EA7, 6EAY, 6F5U, 6F6I, 6F6N, 6F6S, 6G95, 6G9B, 6G9I, 6HRO, 6HS4, 6MAM, 6NAE, 6OZ9, 6QD7, 6QD8, 6S8D, 6S8I, 6S8J, 6VKM

Glycoprotein 2, GP2, of 320 aas and 2 TMSs, one N-terminal and one C-terminal. A 3-stage mechanism of action has been discussed and reviewed (Apellániz et al. 2014) (see family description).
  Example: GP2 of Llovia virus [Viruses (Filoviridae)]
  Substrates: molecule
  Protein: G8EFI5 - GP2 - Lloviu virus - 1 TMS

Full virion envolope spike glycoprotein, GP1.2, of 681 aas and 2 TMSs, N- and C-terminal. The intervan fusion peptide is 15 aas long (Apellániz et al. 2014).
  Example: GP1.2 of Ravn Virus [Viruses (Filoviridae)]
  Substrates: molecule
  Protein: GP (Q1PDC7) - Envelope glycoprotein - Lake Victoria marburgvirus (strain Ravn-87) (MARV) (Marburg virus (strain Kenya/Ravn/1987)) - 1 TMS - Virion membrane / Peripheral membrane protein
  Structures: 3X2D, 5UQY, 6BP2

The small secreted glycoprotein GP2 of 364 aas, containing the viroporin, GP2-δ, the last 40 aas of GP2 of Zaire ebolavirus (He et al. 2017). This nonstructural polypeptide, called the delta peptide, is produced in abundance during Ebola virus infection. Full length and conserved C-terminal delta peptide fragments permeabilize the plasma membranes of nucleated cells, increase ion permeability across confluent cell monolayers and permeabilize synthetic lipid bilayers. Permeabilization activity is dependent on the disulfide bond between the two conserved cysteines. The conserved C-terminal portion of the peptide is biochemically stable in human serum, and most serum-stable fragments have full activity (He et al. 2017). This glycoprotein interacts with cholesterol to enhance membrane fusion and cell entry (Lee et al. 2021).
  Example: GP2 of Ebola virus (EBOV)
  Substrates: molecule
  Protein: ARV89891.1 - small secreted glycoprotein GP - Zaire ebolavirus - 1 TMS

This is The Avian Leukosis Virus gp95 Fusion Protein (ALV-gp95) Family (TC 1.G.12).